Organism: Homo sapiens

Regulation collected from pathway and interaction resources:
CDK1 (Cyclin-dependent kinase 1) inhibits [this gene product] [HPRD, PhosphoSite, REACH, RLIMS-P, SIGNOR, Sparser, iPTMnet, phosphoELM; PMID 23921553, 24109598, 24241204, 26832443, 30823600, 33280275]
AURKA (Aurora kinase A) acts on [this gene product] [PhosphoSite, RLIMS-P, Sparser, iPTMnet; PMID 23097092, 23921553, 26832443, 31101817, 33869212]
GPSM2 (G protein-signaling modulator 2) acts on [this gene product] [HINT, HPRD, IntAct, Lit-BM-17, REACH, SPIKE; PMID 11781568, 15537540, 31101817, 22252550, 17145710]
EPB41 (Protein 4.1) activates [this gene product] [HINT, HPRD, Lit-BM-17, SIGNOR; PMID 10189366, 35271311, 23870127]
ABL1 (Tyrosine-protein kinase ABL1) acts on [this gene product] [PhosphoSite, REACH, RLIMS-P, Sparser, iPTMnet; PMID 22252550, 25202877]
CASP3 (Caspase-3) inhibits (majority of sources) or activates [this gene product] [SPIKE, Wang; PMID 17401638, 9463409]
CASP6 (Caspase-6) inhibits (majority of sources) or activates [this gene product] [SPIKE, Wang; PMID 17401638, 9463409]
ATM (Serine-protein kinase ATM) acts on [this gene product] [SPIKE; PMID 17525332]
ATR (Serine/threonine-protein kinase ATR) acts on [this gene product] [SPIKE; PMID 18077418]
PIM1 (Serine/threonine-protein kinase pim-1) acts on [this gene product] [HPRD, PhosphoPoint; PMID 12111331]
PLK1 (Serine/threonine-protein kinase PLK1) inhibits [this gene product] [SIGNOR; PMID 30456393]
TBK1 (Serine/threonine-protein kinase TBK1) activates [this gene product] [SIGNOR; PMID 26656453]
Signalling regulators without a cited paper, each acts on [this gene product]: AURKB, CDK2 [HPRD, PhosphoSite, iPTMnet, phosphoELM]
Signalling regulators without a cited paper, each activates [this gene product]: RAN [Wang]
AR (Androgen receptor) regulates transcription of [this gene product] [HTRIdb; PMID 20610535]
E2F4 (Transcription factor E2F4) regulates transcription of [this gene product] [HTRIdb; PMID 17531812]
Phosphorylation at Tyr1774 by ABL1 [PhosphoSite, REACH, RLIMS-P, Sparser; PMID 22252550, 25202877]
Phosphorylation at Thr1776 by CDK2 [HPRD, PhosphoSite, phosphoELM]
Phosphorylation at Thr1804 by AURKA [PhosphoSite]
Phosphorylation at Thr1811 by AURKA [PhosphoSite]; AURKB [HPRD, PhosphoSite]
Phosphorylation at Thr1812 by AURKA [PhosphoSite]
Phosphorylation at Ser1883 by AURKA [PhosphoSite]
Phosphorylation at Ser1887 by AURKA [PhosphoSite]
Phosphorylation at Ser1969 by AURKA [PhosphoSite, RLIMS-P, Sparser; PMID 26832443, 33869212]; AURKB [HPRD, PhosphoSite, phosphoELM]
Phosphorylation at Ser1991 by AURKA [PhosphoSite]
Phosphorylation at Thr2015 by CDK1 [PhosphoSite]
Phosphorylation at Ser2047 by AURKA [PhosphoSite, Sparser; PMID 31101817]; AURKB [HPRD, PhosphoSite]
Phosphorylation at Thr2055 by CDK1 [HPRD, PhosphoSite, REACH, RLIMS-P, SIGNOR, Sparser, phosphoELM; PMID 23921553, 24109598, 24241204, 26832443, 30823600, 33280275]; AURKB [HPRD, PhosphoSite, phosphoELM]
Phosphorylation at Thr2084 by AURKA [PhosphoSite]
Phosphorylation at Ser2087 by CDK1 [PhosphoSite]; AURKA [PhosphoSite]
Phosphorylation at Thr2106 by CDK1 [HPRD, PhosphoSite, phosphoELM]
Binding partners, no direction known: BRAP [HINT, Lit-BM-17; PMID 23707952, 25820252]; EPB41L1 [HPRD, Lit-BM-17; PMID 10594058]; EPB41L2 [BioGRID, HINT, HPRD, SPIKE; PMID 12239178, 35271311, 16713569]; GNAI1 [HPRD, IntAct, SPIKE; PMID 15537540, 17145710]; RAE1 [HINT, IntAct; PMID 17172455, 35271311]; TNKS2 [ELM, IntAct, LMPID; PMID 12080061, 22153077]; YEATS4 [BioGRID, HINT, HPRD, Lit-BM-17; PMID 11521196, 10913114, 33961781]

Intercellular roles and location: ecm, intracellular, plasma membrane
NetPath pathways: Thymic stromal lymphopoietin (TSLP)

Target: NUMA1
Identifier: Q14980
Protein name: Nuclear mitotic apparatus protein 1